TRIM6-TRIM34 (Homo sapiens): relations recorded in Comparative Toxicogenomics Database
Pathway Commons computed the links between genes from records about chemicals. Many just mean that two genes share a chemical or a treatment in the cited papers.

TRIM6-TRIM34 is affected by 17beta-estradiol [PMID 30165855]; CGP 52608 [PMID 28238834]; aflatoxin B1 [PMID 27153756]; all-trans-retinoic acid [PMID 33167477]; cisplatin [PMID 27392435]; valproic acid [PMID 29154799].
TRIM6-TRIM34 is in a complex with RORA.